Left side:
- a 5'-end L-tyrosylphosphate-2'-deoxynucleoside-DNA: GENERIC:16896; reactive part 5'-end L-tyrosyl-2'-deoxyribonucleotide residue (CHEBI:157697)
- H2O [water]: CHEBI:15377; formula H2O, charge 0; SMILES O
Right side:
- a 5'-end 5'-phospho-2'-deoxyribonucleoside-DNA: GENERIC:13180; reactive part 5'-phosphate 2'-deoxynucleoside residue (CHEBI:136412)
- L-tyrosine [L-tyrosine zwitterion]: CHEBI:58315; formula C9H11NO3, charge 0; SMILES [NH3+][C@@H](Cc1ccc(O)cc1)C(=O)[O-]
- H(+) [hydron]: CHEBI:15378; formula H, charge 1; SMILES [H+]
Reaction SMILES (left to right): *O[C@H]1C[C@H](*)O[C@@H]1COP(=O)([O-])OC1=CC=C(C[C@H]([NH3+])C(=O)[O-])C=C1.[H]O[H]>>*O[C@H]1C[C@H](*)O[C@@H]1COP(=O)([O-])[O-].[NH3+][C@@H](CC1=CC=C(O)C=C1)C(=O)[O-].[H+]
Status: approved, chemically balanced.

Literature: PMID:22375014, PMID:22822062

These participants make up RHEA:65804: a 5'-end L-tyrosylphosphate-2'-deoxynucleoside-DNA + H2O = a 5'-end 5'-phospho-2'-deoxyribonucleoside-DNA + L-tyrosine + H(+)
Cross-references: MetaCyc RXN-21354
